Organism: Homo sapiens

Complexes listed under this subunit:
1. K7N5M3, [this subunit] [PDB; PDB:4ndm]
2. [this subunit], K7N5N2 [PDB; PDB:6at6]
3. [this subunit], Q2YD82 [PDB; PDB:6u07]
4. [this subunit] x2, Q6PJ56 x2 [PDB; PDB:4mnh]

Subunit: K7N5M4